Caption: Translational roadmap for next-generation non-apoptotic nanomedicines in breast cancer. (A) First-generation nanomedicines primarily rely on conventional apoptosis, which is frequently limited by adaptive tumor resistance. Next-generation platforms exploit non-apoptotic regulated cell death pathways as bypass strategies. (B) Advancing these platforms require shifting from conventional murine models to highly clinically relevant systems, including humanized mice, PDXs, and immune-co-cultured 3D PDOs. (C) Successful clinical translation is contingent upon fulfilling strict CMC criteria and establishing careful therapeutic windows to avoid off-target metal toxicity and SIRS. (D) Future clinical deployment relies on patient stratification driven by specific molecular biomarkers (e.g., YAP for cuproptosis, GLUT1 for disulfidptosis) to achieve personalized nanotherapy. Colored human icons categorize the heterogenous patient cohort into distinct subsets. Black curved arrows trace the clinical decision paths from patient cohorts, through biomarker profiling, leading to customized treatment plans using specific nanomedicine platforms tailored to each subset
Paper: Nanoparticle-Induced Breast Cancer Cell Death: The Associated Mechanisms of Seven Major Cell Death Pathways in Preclinical Models and a Cross-Validation Model. Shirui Wang, et al. Cells. 2026 Apr;15(7). PMC13072101, F5
Pathway figure: Translational roadmap for next-generation non-apoptotic nanomedicines in breast cancer
